Pathway figure: Silencing an N-Acyltransferase-Like Involved in Lignin Biosynthesis in Nicotiana attenuata Dramatically Alters Herbivory-Induced Phenolamide Metabolism
Paper: Silencing an N-Acyltransferase-Like Involved in Lignin Biosynthesis in Nicotiana attenuata Dramatically Alters Herbivory-Induced Phenolamide Metabolism. Emmanuel Gaquerel, et al. PLoS One. 2013;8(5):e62336. PMC3660383, F1
Text mining of the figure suggests these Homo sapiens genes: PAM, LRIT1, SHCBP1, CALCOCO1, AGTR1, ATM, SLC33A1, PGR-AS1, CGA, CHGA

Caption: The MYB8 transcription factor is up-regulated in response to herbivory and activates the transcription of downstream genes in the phenylpropanoid pathway (PAL, C4H, C3H and 4CL, , ). MYB8-activated N-hydroxycinnamoyl acyltransferases lead to the accumulation of direct defense metabolites including N-caffeoylputrescine (AT1) and N′,N′′-dicaffeoylspermidine (DH29 and CV86) in attacked and systemic leaves of N. attenuata . Simultaneously, MYB8 also activates the lignin-related acyltransferase HCT-LIKE (this report) which putatively promotes local and systemic lignification and mechanical defense. Enzymatic step are shown by solid lines; experimentally determined MYB8 regulatory steps are indicated by dashed lines.
